Cytochrome c biogenesis ATP-binding export protein CcmA (ccmA, PA1475); also called Heme exporter protein A

Organism: Pseudomonas aeruginosa PAO1
Location: Cell inner membrane; Peripheral membrane protein
General function: Involved in nucleotide binding
Specific function: Part of the ABC transporter complex CcmAB involved in the biogenesis of c-type cytochromes; once thought to export heme, this seems not to be the case, but its exact role is uncertain. Responsible for energy coupling to the transport system

Metabolites:
Adenosine triphosphate; ADP; Heme; Hydrogen ion; Inorganic phosphate; Phosphate; Water

Gene Ontology:
Component: cell part; outer membrane-bounded periplasmic space; periplasmic space
Function: adenyl nucleotide binding; adenyl ribonucleotide binding; ATP binding; ATPase activity; binding; catalytic activity; hydrolase activity; hydrolase activity, acting on acid anhydrides; hydrolase activity, acting on acid anhydrides, in phosphorus-containing anhydrides; nucleoside binding; nucleoside-triphosphatase activity; nucleotide binding; purine nucleoside binding; pyrophosphatase activity; transporter activity
Process: cellular component assembly; cellular component organization; cellular component organization or biogenesis; cellular protein complex assembly; cytochrome complex assembly; macromolecular complex assembly; protein complex assembly